Pathway figure: The purinosome—a naturally occurring enzyme cluster? a Protein–protein interactions within the purinosome
Paper: The role of dynamic enzyme assemblies and substrate channelling in metabolic regulation. Lee J. Sweetlove, et al. Nat Commun. 2018;9:2136. PMC5976638, F3
Possible Homo sapiens genes, matched automatically to the figure's text: GART, PAICS, PPAT, ATIC, ADSL

Caption: The purinosome—a naturally occurring enzyme cluster? a Protein–protein interactions within the purinosome. Each holoenzyme of the purine biosynthesis pathway is shown, with the number of subunits reflecting the dominant oligomeric state of each. The grey lines indicate experimentally demonstrated pairwise protein–protein interactions. PPAT phosphoribosylpyrophosphate amidotransferase, ADSL adenylosuccinate lyase, ATIC 5-aminoimidazole-4-carboxamide ribonucleotide formyltransferase/5′-inosinemonophosphate cyclohydrolase, FGAMS phosphoribosyl formylglycinamidine synthase, GART phosphoribosylglycinamide synthetase/phosphoribosylglycinamide formyltransferase/phosphoribosylaminoimidazole synthetase, PAICS phosphoribosyl aminoimidazole succinocarboxamide synthetase. b Potential organisation of the purine biosynthesis enzymes within the purinosome enzyme cluster. The first three enzymes of the pathway, PPAT, GART and FGAMS, form a core complex that interacts with an ADSL–PAICS pair and with ATIC. In this way, multiple copies of the core complex are assembled via interactions with ADSL–PAICS and ATIC
